Pathway figure: Model for A3B-Mediated Activation of ER Enhancers toward Regulation of ER Target Gene ExpressionEstrogen binding to ER promotes its recruitment to ER enhancers
Paper: APOBEC3B-Mediated Cytidine Deamination Is Required for Estrogen Receptor Action in Breast Cancer. Manikandan Periyasamy, et al. Cell Rep. 2015 Oct 6;13(1):108-121. PMC4597099, Figure 7
Text mining of the figure suggests these Homo sapiens genes: PRKDC, DCLRE1C, XRCC4, LIG4

Caption: Model for A3B-Mediated Activation of ER Enhancers toward Regulation of ER Target Gene ExpressionEstrogen binding to ER promotes its recruitment to ER enhancers. A3B, recruited to these regions through interaction with ER, provides enzymatic conversion of C to U. Generation of U:G mismatches promotes DNA nicks through the action of UNG and AP endonuclease, resulting in DNA cleavage and repair by the non-homologous end-joining DNA repair pathway. Induction of transient C-to-U changes stimulates chromatin modification and remodeling and PolII recruitment to facilitate expression of ER target genes.
